Pathway: geranylgeranyl diphosphate biosynthesis
Organism: African swine fever virus (isolate Tick/South Africa/Pretoriuskop Pr4/1996) (ASFV)

Class: Isoprenoid biosynthesis

Sub-pathway: geranylgeranyl diphosphate from farnesyl diphosphate and isopentenyl diphosphate
Step 1 of 1: Trans-prenyltransferase, gene Pret-086, UniProt P0C9E0, EC 2.5.1.-, 2.5.1.1, 2.5.1.29, 2.5.1.10
  isopentenyl diphosphate + dimethylallyl diphosphate = (2E)-geranyl diphosphate + diphosphate [RHEA:22408]
  isopentenyl diphosphate + (2E)-geranyl diphosphate = (2E,6E)-farnesyl diphosphate + diphosphate [RHEA:19361]
  isopentenyl diphosphate + (2E,6E)-farnesyl diphosphate = (2E,6E,10E)-geranylgeranyl diphosphate + diphosphate [RHEA:17653]
  isopentenyl diphosphate + (2E,6E,10E)-geranylgeranyl diphosphate = (2E,6E,10E,14E)-geranylfarnesyl diphosphate + diphosphate [RHEA:25694]
  Cofactors: Mg(2+)
  Location: Host endoplasmic reticulum. Host membrane; Single-pass membrane protein
  Function: Trans-prenyltransferase that catalyzes the sequential condensation of isopentenyl diphosphate (IPP) with different allylic diphosphates, such as dimethylallyl diphosphate (DMAPP), geranyl diphosphate (GPP), farnesyl diphosphate (FPP) and geranylgeranyl diphosphate (GGPP), farnesyl diphosphate being the best allylic substrate.
